Ozone (part 4 of 4)
Rattus norvegicus, Comparative Toxicogenomics Database, MeSH D010126

- Metyrapone inhibits the reaction [Ozone results in increased expression of TNF mRNA] (PMID 27037194)
- [Ozone co-treated with Nitrogen Dioxide] results in increased expression of TNF protein (PMID 10986008)
- [Ozone co-treated with Particulate Matter] results in increased expression of TNF protein (PMID 24136897)
- [Ozone co-treated with Peptidoglycan co-treated with Polysaccharides] results in decreased expression of TNF mRNA (PMID 23911887)
- Ozone inhibits the reaction [Ketamine results in decreased expression of TNF mRNA] (PMID 15207037)
- Ozone inhibits the reaction [[Peptidoglycan co-treated with Polysaccharides] results in increased expression of TNF protein] (PMID 23911887)
- Ozone inhibits the reaction [Streptozocin results in increased expression of TNF mRNA] (PMID 26614261)
- Ozone inhibits the reaction [tribromoethanol results in decreased expression of TNF mRNA] (PMID 15207037)
- Ozone promotes the reaction [Fructose results in increased expression of TNF mRNA] (PMID 23968387)
- Ozone promotes the reaction [[Tazobactam co-treated with Piperacillin] results in increased expression of TNF mRNA] (PMID 16369182)
- Ozone promotes the reaction [Urethane results in decreased expression of TNF mRNA] (PMID 15207037)
- Ozone results in increased expression of and results in increased secretion of TNF protein (PMID 29329427)
- [Particulate Matter co-treated with Ozone] promotes the reaction [Fructose results in increased expression of TNF mRNA] (PMID 23968387)
- Propranolol inhibits the reaction [Ozone results in increased expression of TNF mRNA] (PMID 29247675)
- Propranolol inhibits the reaction [Ozone results in increased expression of TNF protein] (PMID 29247675)
- [Ozone co-treated with Chlorine] results in decreased expression of TOP2A mRNA (PMID 18636392)
- Ozone inhibits the reaction [sodium arsenite results in decreased expression of TP53 mRNA] (PMID 36437433)
- [Ozone co-treated with Chlorine] results in decreased expression of TPP2 mRNA (PMID 18636392)
- [Air Pollutants results in increased abundance of Ozone] which results in increased expression of TSC22D3 mRNA (PMID 31520820)
- Metyrapone inhibits the reaction [[Air Pollutants results in increased abundance of Ozone] which results in increased expression of TSC22D3 mRNA] (PMID 31520820)
- Metyrapone inhibits the reaction [Ozone results in increased expression of TSC22D3 mRNA] (PMID 27037194)
- [Ozone co-treated with Chlorine] results in decreased expression of TUBA1A mRNA (PMID 18636392)
- [Air Pollutants results in increased abundance of [Particulate Matter co-treated with Ozone]] which results in increased expression of TXN mRNA (PMID 36423397)
- [Ozone co-treated with Nitrogen Dioxide] results in increased expression of TXN1 mRNA (PMID 10986008)
- [Ozone co-treated with Chlorine] affects the expression of TYMS mRNA (PMID 18636392)
- Fructose promotes the reaction [[Ozone co-treated with Particulate Matter] results in decreased expression of UCP1 mRNA] (PMID 23968387)
- Fructose promotes the reaction [Ozone results in decreased expression of UCP1 mRNA] (PMID 23968387)
- [Ozone co-treated with Particulate Matter] results in decreased expression of UCP1 mRNA (PMID 23968387)
- [Ozone co-treated with Chlorine] results in decreased expression of UNC5B mRNA (PMID 18636392)
- [Ozone co-treated with Chlorine] results in decreased expression of VCP mRNA (PMID 18636392)
- [[Air Pollutants results in increased abundance of Ozone] which co-treated with Metyrapone] results in increased expression of VEGFA mRNA (PMID 37088303)
- [Air Pollutants results in increased abundance of Ozone] which results in increased expression of VEGFA mRNA (PMID 37088303)
- [Ozone co-treated with Chlorine] affects the expression of VHL mRNA (PMID 18636392)
- [Ozone co-treated with Chlorine] affects the expression of VIPR1 mRNA (PMID 18636392)
- [Ozone co-treated with Chlorine] affects the expression of VIPR2 mRNA (PMID 18636392)
- [Air Pollutants results in increased abundance of Ozone] which results in decreased expression of XBP1 mRNA (PMID 36412511)
- [Air Pollutants results in increased abundance of [Particulate Matter co-treated with Ozone]] which results in increased expression of XPA mRNA (PMID 36423397)
- [Air Pollutants results in increased abundance of [Particulate Matter co-treated with Ozone]] which results in decreased expression of XPC mRNA (PMID 36423397)
- [Ozone co-treated with Chlorine] results in decreased expression of YWHAE mRNA (PMID 18636392)
- [Ozone co-treated with Chlorine] affects the expression of YWHAG mRNA (PMID 18636392)
- [Ozone co-treated with Chlorine] results in decreased expression of YWHAH mRNA (PMID 18636392)
- [Ozone co-treated with Chlorine] results in decreased expression of YWHAZ mRNA (PMID 18636392)
- [Air Pollutants results in increased abundance of Ozone] which results in increased expression of ZC3H15 mRNA (PMID 37871705)

Effects on cell and tissue processes:
- Fish Oils inhibits the reaction [[Ozone affects amino acid biosynthetic process] which results in increased abundance of Amino Acids, Branched-Chain], in Serum (PMID 33217375)
- Olive Oil inhibits the reaction [[Ozone affects amino acid biosynthetic process] which results in increased abundance of Amino Acids, Branched-Chain], in Serum (PMID 33217375)
- Ozone affects amino acid biosynthetic process, in Serum (PMID 33217375)
- [Ozone affects amino acid biosynthetic process] which results in increased abundance of Amino Acids, Branched-Chain, in Serum (PMID 33217375)
- 1,2-bis(2-aminophenoxy)ethane N,N,N',N'-tetraacetic acid acetoxymethyl ester inhibits the reaction [Ozone results in increased apoptotic process], in Spinal Cord, Neurons, Cells, Cultured (PMID 25193615)
- KN 62 inhibits the reaction [Ozone results in increased apoptotic process], in Spinal Cord, Neurons, Cells, Cultured (PMID 25193615)
- [Ozone co-treated with Insulin] inhibits the reaction [Streptozocin results in increased apoptotic process], in Kidney (PMID 26614261)
- Ozone inhibits the reaction [sodium arsenite results in increased apoptotic process], in Liver (PMID 36437433)
- Ozone inhibits the reaction [sodium arsenite results in increased apoptotic process], in Kidney (PMID 36437433)
- Ozone results in increased apoptotic process, in Spinal Cord, Neurons, Cells, Cultured (PMID 25193615)
- Ozone results in increased apoptotic process, in Kidney (PMID 36437433)
- Ozone affects branched-chain amino acid metabolic process, in Serum (PMID 26732886)
- 1,2-bis(2-aminophenoxy)ethane N,N,N',N'-tetraacetic acid acetoxymethyl ester inhibits the reaction [Ozone results in increased cell death], in Spinal Cord, Neurons, Cells, Cultured (PMID 25193615)
- 2-aminoethoxydiphenyl borate inhibits the reaction [Ozone results in increased cell death], in Spinal Cord, Neurons, Cells, Cultured (PMID 25193615)
- Dantrolene inhibits the reaction [Ozone results in increased cell death], in Spinal Cord, Neurons, Cells, Cultured (PMID 25193615)
- KN 62 inhibits the reaction [Ozone results in increased cell death], in Spinal Cord, Neurons, Cells, Cultured (PMID 25193615)
- Ozone results in increased cell death, in Spinal Cord, Neurons, Cells, Cultured (PMID 25193615)
- Ozone results in increased cell death, in Spine, Neurons (PMID 29956773)
- XBP1 protein alternative form inhibits the reaction [Ozone results in increased cell death], in Spine, Neurons (PMID 29956773)
- 3-(pyridin-3-ylsulfonyl)-5-(trifluoromethyl)-2H-chromen-2-one inhibits the reaction [Ozone results in increased cell population proliferation], in Lung, Neutrophils (PMID 28790194)
- 3-(pyridin-3-ylsulfonyl)-5-(trifluoromethyl)-2H-chromen-2-one inhibits the reaction [Ozone results in increased cell population proliferation], in Lung, Leukocytes, Mononuclear (PMID 28790194)
- Ozone results in decreased cell population proliferation, in Spinal Cord, Neurons, Cells, Cultured (PMID 25193615)
- Ozone results in increased cell population proliferation, in Lung, Neutrophils (PMID 28790194)
- Ozone results in increased cell population proliferation, in Lung, Leukocytes, Mononuclear (PMID 28790194)
- Ozone inhibits the reaction [[Peptidoglycan co-treated with Polysaccharides] results in decreased cell redox homeostasis], in Spleen (PMID 23911887)
- [Ozone results in increased cellular lipid metabolic process] which results in increased abundance of Cholesterol, in Serum (PMID 35737395)
- [Ozone results in increased cellular lipid metabolic process] which results in increased abundance of Fatty Acids, Nonesterified, in Serum (PMID 35737395)
- [Ozone results in increased cellular lipid metabolic process] which results in increased abundance of Triglycerides, in Serum (PMID 35737395)
- Ozone results in increased cellular response to DNA damage stimulus, in Lung, Mitochondria (PMID 27993944)
- Ozone results in increased cellular response to DNA damage stimulus, in Lung (PMID 33383130)
- [Ozone results in increased cellular response to DNA damage stimulus] which results in increased abundance of 8-Hydroxy-2'-Deoxyguanosine, in Lung (PMID 33383130)
- Ozone inhibits the reaction [sodium arsenite affects cell volume homeostasis], in Liver (PMID 36437433)
- [[[Air Pollutants results in increased abundance of Ozone] which co-treated with Dietary Fats] affects cholesterol homeostasis] which results in increased abundance of Cholesterol, in Serum (PMID 36412511)
- [Air Pollutants results in increased abundance of [Particulate Matter co-treated with Ozone]] which affects cholesterol metabolic process, in Serum (PMID 36423397)
- [[Air Pollutants results in increased abundance of [Particulate Matter co-treated with Ozone]] which affects cholesterol metabolic process] which results in increased abundance of Cholesterol, in Serum (PMID 36423397)
- Coconut Oil inhibits the reaction [[Ozone affects cholesterol metabolic process] which results in increased abundance of Cholesterol, LDL], in Serum (PMID 33217375)
- Fish Oils inhibits the reaction [[Ozone affects cholesterol metabolic process] which results in increased abundance of Cholesterol, LDL], in Serum (PMID 33217375)
- Ozone affects cholesterol metabolic process, in Serum (PMID 33217375)
- [Ozone affects cholesterol metabolic process] which results in increased abundance of Cholesterol, in Serum (PMID 33217375)
- [Ozone affects cholesterol metabolic process] which results in increased abundance of Cholesterol, LDL, in Serum (PMID 33217375)
- [Ozone co-treated with Cholesterol, Dietary] affects cholesterol metabolic process, in Serum (PMID 33524448)
- [[Ozone co-treated with Cholesterol, Dietary] affects cholesterol metabolic process] which results in increased abundance of Cholesterol, HDL, in Serum (PMID 33524448)
- [[Ozone co-treated with Cholesterol, Dietary] affects cholesterol metabolic process] which results in increased abundance of Cholesterol, LDL, in Serum (PMID 33524448)
- [Ozone co-treated with Fish Oils] affects cholesterol metabolic process, in Serum (PMID 33217375)
- [[Ozone co-treated with Fish Oils] affects cholesterol metabolic process] which results in decreased abundance of Cholesterol, HDL, in Serum (PMID 33217375)
- [Ozone co-treated with Olive Oil] affects cholesterol metabolic process, in Serum (PMID 33217375)
- [[Ozone co-treated with Olive Oil] affects cholesterol metabolic process] which results in decreased abundance of Cholesterol, HDL, in Serum (PMID 33217375)
- Ozone inhibits the reaction [[Olive Oil affects cholesterol metabolic process] which results in decreased abundance of Cholesterol, LDL], in Serum (PMID 33217375)
- Ozone promotes the reaction [[Coconut Oil affects cholesterol metabolic process] which results in increased abundance of Cholesterol], in Serum (PMID 33217375)
- Ozone promotes the reaction [[Olive Oil affects cholesterol metabolic process] which results in increased abundance of Cholesterol], in Serum (PMID 33217375)
- [Air Pollutants results in increased abundance of [Particulate Matter co-treated with Ozone]] which affects creatinine metabolic process, in Urine (PMID 36423397)
- [[Air Pollutants results in increased abundance of [Particulate Matter co-treated with Ozone]] which affects creatinine metabolic process] which results in increased abundance of Creatinine, in Urine (PMID 36423397)
- Metyrapone inhibits the reaction [[Ozone results in increased abundance of Corticosterone] which results in increased cytokine production involved in inflammatory response], in Lung (PMID 27037194)
- Metyrapone inhibits the reaction [[Ozone results in increased abundance of Corticosterone] which results in increased cytokine production involved in inflammatory response], in Plasma (PMID 27037194)
- [Ozone results in increased abundance of Corticosterone] which results in increased cytokine production involved in inflammatory response, in Lung (PMID 27037194)
- [Ozone results in increased abundance of Corticosterone] which results in increased cytokine production involved in inflammatory response, in Plasma (PMID 27037194)
- 1,2-bis(2-aminophenoxy)ethane N,N,N',N'-tetraacetic acid acetoxymethyl ester inhibits the reaction [Ozone affects endoplasmic reticulum calcium ion homeostasis], in Spinal Cord, Neurons, Cells, Cultured (PMID 25193615)
- 2-aminoethoxydiphenyl borate inhibits the reaction [Ozone affects endoplasmic reticulum calcium ion homeostasis], in Spinal Cord, Neurons, Cells, Cultured (PMID 25193615)
- Dantrolene inhibits the reaction [Ozone affects endoplasmic reticulum calcium ion homeostasis], in Spinal Cord, Neurons, Cells, Cultured (PMID 25193615)
- Ozone affects endoplasmic reticulum calcium ion homeostasis, in Spinal Cord, Neurons, Cells, Cultured (PMID 25193615)
- [[Air Pollutants results in increased abundance of Ozone] which co-treated with Dietary Fats] affects energy homeostasis (PMID 36412511)
- Ozone affects epinephrine metabolic process, in Plasma (PMID 34051339)
- [Ozone affects epinephrine metabolic process] which results in increased abundance of Epinephrine, in Plasma (PMID 34051339)
- [Ozone co-treated with Coconut Oil] affects fatty acid metabolic process, in Serum (PMID 33217375)
- [[Ozone co-treated with Coconut Oil] affects fatty acid metabolic process] which results in increased abundance of Fatty Acids, in Serum (PMID 33217375)
- [Ozone co-treated with Fish Oils] affects fatty acid metabolic process, in Serum (PMID 33217375)
- [[Ozone co-treated with Fish Oils] affects fatty acid metabolic process] which results in increased abundance of Fatty Acids, in Serum (PMID 33217375)
- Ozone affects glucocorticoid metabolic process, in Plasma (PMID 34051339)
- [Ozone affects glucocorticoid metabolic process] which results in increased abundance of Corticosterone, in Plasma (PMID 34051339)
- [Air Pollutants results in increased abundance of [Particulate Matter co-treated with Ozone]] which affects glucose metabolic process, in Serum (PMID 36423397)
- [[Air Pollutants results in increased abundance of [Particulate Matter co-treated with Ozone]] which affects glucose metabolic process] which results in increased abundance of Glucose, in Serum (PMID 36423397)
- [Ozone results in increased glucose metabolic process] which results in increased abundance of Blood Glucose, in Serum (PMID 35737395)
- 3-(pyridin-3-ylsulfonyl)-5-(trifluoromethyl)-2H-chromen-2-one inhibits the reaction [Ozone results in decreased glutathione biosynthetic process], in Lung (PMID 28790194)
- Ozone results in decreased glutathione biosynthetic process, in Lung (PMID 28790194)
- [[Dietary Fats co-treated with Ozone] affects glutathione metabolic process] which results in increased oxidation of Glutathione, in Lung (PMID 34299170)
- [Ozone co-treated with Particulate Matter] results in decreased glutathione peroxidase activity, in Lung (PMID 24136897)
- Ozone results in decreased glutathione peroxidase activity, in Lung (PMID 33383130)
- [[Air Pollutants results in increased abundance of Ozone] which affects glycogen metabolic process] which results in increased abundance of Glycogen, in CA3 Region, Hippocampal (PMID 34790285)
- Ozone affects heart process, in Heart (PMID 33146391)
- Ozone results in increased inflammatory response, in Lung (PMID 33662111)
- [Ozone affects insulin metabolic process] which results in decreased abundance of Insulin, in Serum (PMID 35737395)
- Ozone results in increased lactate dehydrogenase activity, in Lung (PMID 29947284)
- Ozone affects the reaction [Cholesterol, Dietary results in increased L-aspartate:2-oxoglutarate aminotransferase activity], in Serum (PMID 33524448)
- [Air Pollutants results in increased abundance of [Particulate Matter co-treated with Ozone]] which results in increased leukocyte migration involved in inflammatory response, in Lung (PMID 36423397)
- [Air Pollutants results in increased abundance of [Particulate Matter co-treated with Ozone]] which results in increased leukocyte migration involved in inflammatory response, in Liver (PMID 36423397)
- [Air Pollutants results in increased abundance of [Particulate Matter co-treated with Ozone]] which results in increased leukocyte migration involved in inflammatory response, in Kidney Cortex (PMID 36423397)
- Ozone inhibits the reaction [sodium arsenite results in increased leukocyte migration involved in inflammatory response], in Liver (PMID 36437433)
- Ozone results in increased leukocyte migration involved in inflammatory response, in Lung (PMID 33383130)
- [Ozone results in increased metabolism of and results in increased activity of Particulate Matter] which results in increased leukocyte migration involved in inflammatory response, in Bronchioles (PMID 29394414)
- [Ozone co-treated with Cholesterol, Dietary] results in increased lipase activity, in Serum (PMID 33524448)
- Ozone affects lipid catabolic process, in Lung (PMID 33383130)
- [Ozone affects lipid catabolic process] which results in increased abundance of Malondialdehyde, in Lung (PMID 33383130)
- Ozone results in decreased lymphocyte homeostasis, in Lung, Lymphocytes (PMID 33662111)
- Ozone results in decreased lymphocyte migration, in Cardiovascular System, B-Lymphocytes (PMID 34051339)
- Ozone results in decreased lymphocyte migration, in Cardiovascular System, T-Lymphocytes (PMID 34051339)
- Fructose promotes the reaction [Ozone results in increased macrophage migration], in Pericardium, Adipose Tissue, Adipocytes (PMID 23968387)
- Fructose promotes the reaction [Ozone results in increased macrophage migration], in Kidney, Adipose Tissue, Adipocytes (PMID 23968387)
- Fructose promotes the reaction [[Particulate Matter co-treated with Ozone] results in increased macrophage migration], in Pericardium, Adipose Tissue, Adipocytes (PMID 23968387)
- Fructose promotes the reaction [[Particulate Matter co-treated with Ozone] results in increased macrophage migration], in Kidney, Adipose Tissue, Adipocytes (PMID 23968387)
- Ozone results in increased macrophage migration, in Pericardium, Adipose Tissue, Adipocytes (PMID 23968387)
- Ozone results in increased macrophage migration, in Kidney, Adipose Tissue, Adipocytes (PMID 23968387)
- [Particulate Matter co-treated with Ozone] results in increased macrophage migration, in Pericardium, Adipose Tissue, Adipocytes (PMID 23968387)
- [Particulate Matter co-treated with Ozone] results in increased macrophage migration, in Kidney, Adipose Tissue, Adipocytes (PMID 23968387)
- Ozone results in decreased methyltransferase activity, in Lung (PMID 29947284)
- [Air Pollutants results in increased abundance of [Particulate Matter co-treated with Ozone]] which results in increased micronucleus organization, in Lymphocytes (PMID 36423397)
- [Dietary Fats co-treated with Ozone] affects mitophagy, in Lung (PMID 34299170)
- Ozone affects mucopolysaccharide metabolic process, in Lung (PMID 33383130)
- [Ozone affects mucopolysaccharide metabolic process] which results in increased abundance of Hyaluronic Acid, in Lung (PMID 33383130)
- [Ozone results in increased metabolism of and results in increased activity of Particulate Matter] which results in increased necrotic cell death, in Bronchioles (PMID 29394414)
- [Ozone results in increased negative regulation of luteinizing hormone secretion] which results in decreased secretion of LHB protein, in Serum (PMID 31397875)
- [Ozone results in increased negative regulation of prolactin secretion] which results in decreased secretion of PRL protein, in Serum (PMID 31397875)
- [Ozone results in increased negative regulation of thyroid-stimulating hormone secretion] which results in decreased secretion of TSHB protein, in Serum (PMID 31397875)
- Ozone results in increased negative regulation of trophoblast cell migration, in Trophoblasts, Cell Line (PMID 30649513)
- [[Air Pollutants results in increased abundance of Ozone] which co-treated with NGF protein] results in increased neuron development (PMID 21075861)
- Ozone results in increased neutrophil activation involved in immune response, in Lung (PMID 26732886)
- Ozone results in increased neutrophil activation involved in immune response, in Lung, Neutrophils (PMID 29247675)
- Propranolol inhibits the reaction [Ozone results in increased neutrophil activation involved in immune response], in Lung, Neutrophils (PMID 29247675)
- [Air Pollutants results in increased abundance of Ozone] which results in increased neutrophil extravasation (PMID 21075861)
- Ozone results in increased neutrophil extravasation, in Lung (PMID 26732886)
- Ozone results in increased neutrophil migration, in Lung (PMID 29947284)
- [Ozone co-treated with Oxygen] inhibits the reaction [[Desoxycorticosterone Acetate co-treated with Sodium Chloride] results in decreased nitric oxide biosynthetic process], in Serum (PMID 26550192)
- Ozone inhibits the reaction [[Peptidoglycan co-treated with Polysaccharides] results in increased nitric oxide biosynthetic process], in Spleen (PMID 23911887)
- Ozone results in increased positive regulation of corticosterone secretion, in Plasma (PMID 26732886)
- Ozone results in increased positive regulation of epinephrine secretion, in Plasma (PMID 26732886)
- Ozone results in increased positive regulation of glutathione peroxidase activity, in Lung (PMID 35533050)
- Ozone inhibits the reaction [[Glucose results in increased positive regulation of insulin secretion involved in cellular response to glucose stimulus] which results in increased abundance of Insulin], in Serum (PMID 35737395)
- Ozone results in increased positive regulation of macrophage activation, in Lung, Macrophages (PMID 29247675)
- Ozone results in increased positive regulation of neutrophil extravasation, in Lung, Neutrophils (PMID 33662111)
- Ozone results in increased positive regulation of neutrophil extravasation, in Lung (PMID 26667333)
- Ozone results in decreased positive regulation of oxygen metabolic process, in Hippocampus (PMID 23988432)
- Mifepristone inhibits the reaction [Ozone results in increased positive regulation of vascular permeability], in Lung, Blood Vessels (PMID 29247675)
- Ozone results in increased positive regulation of vascular permeability, in Lung, Blood Vessels (PMID 29247675)
- Propranolol inhibits the reaction [Ozone results in increased positive regulation of vascular permeability], in Lung, Blood Vessels (PMID 29247675)
- Fish Oils inhibits the reaction [Ozone promotes the reaction [Phenylephrine results in increased positive regulation of vasoconstriction]], in Aorta (PMID 29329427)
- Ozone promotes the reaction [Phenylephrine results in increased positive regulation of vasoconstriction], in Aorta (PMID 29329427)
- Ozone promotes the reaction [Serotonin results in increased positive regulation of vasoconstriction], in Coronary Vessels (PMID 25962394)
- Naproxen inhibits the reaction [Ozone results in increased prostaglandin biosynthetic process], in Abdomen, Arteries (PMID 22155309)
- Ozone results in increased prostaglandin biosynthetic process, in Abdomen, Arteries (PMID 22155309)
- rofecoxib inhibits the reaction [Ozone results in increased prostaglandin biosynthetic process], in Abdomen, Arteries (PMID 22155309)
- PTGS2 promotes the reaction [Ozone results in increased prostaglandin secretion], in Urine (PMID 22155309)
- Ozone results in increased protein oxidation, in Hippocampus (PMID 23988432)
- Ozone results in increased pyroptosis, in Lung (PMID 33383130)
- Ozone affects regulation of blood pressure, in Uterus, Arteries (PMID 33146391)
- Ozone results in increased regulation of gene expression, in Liver (PMID 35737395)
- Ozone affects respiratory system process, in Lung (PMID 26732886)
- Ozone affects respiratory system process (PMID 29947284)
- [Ozone co-treated with Particulate Matter] results in decreased superoxide dismutase activity, in Lung (PMID 24136897)
- Ozone results in decreased superoxide dismutase activity, in Lung (PMID 24136897, 33383130)
- [[[Air Pollutants results in increased abundance of Ozone] which co-treated with Dietary Fats] affects triglyceride homeostasis] which results in increased abundance of Triglycerides, in Serum (PMID 36412511)
- Ozone affects triglyceride metabolic process, in Serum (PMID 26732886)
- [Air Pollutants results in increased abundance of [Particulate Matter co-treated with Ozone]] which affects urate metabolic process, in Urine (PMID 36423397)
- [[Air Pollutants results in increased abundance of [Particulate Matter co-treated with Ozone]] which affects urate metabolic process] which results in increased abundance of Uric Acid, in Urine (PMID 36423397)
- acetovanillone inhibits the reaction [Ozone inhibits the reaction [Acetylcholine results in increased vasodilation]], in Coronary Vessels (PMID 25962394)
- Ozone inhibits the reaction [Acetylcholine results in increased vasodilation], in Coronary Vessels (PMID 25962394)
